Organism: Pseudomonas aeruginosa PAO1
Location: Cytoplasmic
Specific function: oxidoreductase activity

Gene Ontology
Function: oxidoreductase activity

Protein: conserved hypothetical protein (PA3943)